T cell receptor signaling (Human).
Organism: Homo sapiens
Type: Gene Ontology causal activity model
Gene products: CD247, CD3D, CD3E, CD3G, CD4, LCK, TRAC, TRB, ZAP70

Activities:
1. peptide antigen binding, enabled by MHC class II protein complex [PMID 21502329]
   occurs in: plasma membrane (part of professional antigen presenting cell) [PMID 18305173]
   part of: antigen processing and presentation of exogenous peptide antigen via MHC class II [PMID 32341563]
   directly positively regulates (+) step 2 (alpha-beta T cell receptor complex MHC class II receptor activity) [PMID 21502329]

2. MHC class II receptor activity, enabled by alpha-beta T cell receptor complex (made of CD247, CD3D, CD3E, CD3G, TRAC, TRB) [PMID 1323144]
   occurs in: plasma membrane (part of T cell) [PMID 11390434]
   part of: T cell receptor signaling pathway [PMID 1323144]
   directly positively regulates (+) step 3 (CD4 coreceptor activity) [PMID 1323144]

3. coreceptor activity, enabled by CD4 [PMID 2823150]
   input: LCK [PMID 12517957]
   occurs in: plasma membrane (part of CD4-positive, alpha-beta T cell) [PMID 19333378, PMID 2823150]
   part of: T cell receptor signaling pathway [PMID 2823150]
   directly positively regulates (+) step 8 (LCK protein tyrosine kinase activity) [PMID 2823150]; step 7 (LCK protein tyrosine kinase activity) [PMID 2823150]; step 5 (LCK protein tyrosine kinase activity) [PMID 2823150]; step 4 (LCK protein tyrosine kinase activity) [PMID 2823150]

4. protein tyrosine kinase activity, enabled by LCK [PMID 2470098]
   input: CD3G [PMID 2470098]
   occurs in: plasma membrane (part of CD4-positive, alpha-beta T cell) [PMID 12218089]
   part of: T cell receptor signaling pathway [PMID 2470098]

5. protein tyrosine kinase activity, enabled by LCK [PMID 2470098]
   input: CD247 [PMID 2470098]
   occurs in: plasma membrane (part of CD4-positive, alpha-beta T cell) [PMID 12218089]
   part of: T cell receptor signaling pathway [PMID 2470098]
   directly positively regulates (+) step 6 (CD247 protein-macromolecule adaptor activity) [PMID 2470098]

6. protein-macromolecule adaptor activity, enabled by CD247 [PMID 7509083]
   input: ZAP70 [PMID 7509083]
   occurs in: plasma membrane (part of CD4-positive, alpha-beta T cell) [PMID 2532305]
   part of: T cell receptor signaling pathway [PMID 7509083]
   directly positively regulates (+) step 10 (ZAP70 non-membrane spanning protein tyrosine kinase activity) [PMID 7509083]

7. protein tyrosine kinase activity, enabled by LCK [PMID 2470098]
   input: CD3D [PMID 2470098]
   occurs in: plasma membrane (part of CD4-positive, alpha-beta T cell) [PMID 12218089]
   part of: T cell receptor signaling pathway [PMID 2470098]

8. protein tyrosine kinase activity, enabled by LCK [PMID 2470098]
   input: CD3E [PMID 2470098]
   occurs in: plasma membrane (part of CD4-positive, alpha-beta T cell) [PMID 12218089]
   part of: T cell receptor signaling pathway [PMID 2470098]
   directly positively regulates (+) step 9 (CD3E protein-macromolecule adaptor activity) [PMID 2470098]

9. protein-macromolecule adaptor activity, enabled by CD3E [PMID 40592325]
   input: ZAP70 [PMID 40592325]
   occurs in: plasma membrane (part of CD4-positive, alpha-beta T cell) [PMID 38614099]
   part of: T cell receptor signaling pathway [PMID 11368773, PMID 38614099]
   directly positively regulates (+) step 10 (ZAP70 non-membrane spanning protein tyrosine kinase activity) [GO_REF:0000024]

10. non-membrane spanning protein tyrosine kinase activity, enabled by ZAP70 [PMID 12447358]
   occurs in: plasma membrane (part of CD4-positive, alpha-beta T cell) [PMID 9813084]
   part of: T cell receptor signaling pathway [PMID 11368773, PMID 25907557]